Reaction: UDP (MNXM1102128) + (20S)-ginsenoside C-K (MNXM1368176) + H(+) (MNXM1) = UDP-alpha-D-glucose (MNXM1364019) + (20S)-protopanaxadiol (MNXM727267)
Mass and charge balanced.

The same reaction in each source database:
- KEGG: UDP-glucose + Protopanaxadiol <=> UDP + Ginsenoside C-K
- MetaCyc: UDP-alpha-D-glucose + (20S)-protopanaxadiol => ginsenoside C-K + UDP + H+
- Rhea: (20S)-protopanaxadiol + UDP-alpha-D-glucose = (20S)-ginsenoside C-K + UDP + H(+)

Names: UDP-alpha-D-glucose:(20S)-protopanaxadiol 20-O-glucosyltransferase (configuration-inverting); ginsenoside 20-O-glucosyltransferase
EC numbers: 2.4.1.363 (ginsenoside 20-O-glucosyltransferase)
Source identifiers: KEGG R12382, MetaCyc RXN-19697, Rhea 57976
MetaNetX MNXR198383
